IMT2 (SGD:S000006667)
GO-CAM causal activity model. Organism: Saccharomyces cerevisiae S288C.

Annotated activities:
- IMT2 has eukaryotic initiation factor eIF2 binding [direct assay: PMID 14698289]
- IMT2 acts in translational initiation [curator inference: PMID 9023104]
- IMT2 has triplet codon-amino acid adaptor activity [match to sequence model: PMID 9023104]
Other statements:
- IMT2 (located in cytosol) [curator inference: PMID 9023104]
- IMT2 (part of eukaryotic 43S preinitiation complex) [direct assay: PMID 12008673]
- IMT2 (part of eukaryotic 48S preinitiation complex) [direct assay: PMID 17242201]